Relations of Homo sapiens PFN1 in Comparative Toxicogenomics Database, through Pathway Commons
Pathway Commons computed the links between genes from records about chemicals. Many just mean that two genes share a chemical or a treatment in the cited papers.

PFN1 has its expression controlled by INS [PMID 28628672]; PARG [PMID 25628927]; PPARA [PMID 19710929].
PFN1 has its state changed by AQP7 [PMID 11972053, 32406909]; AQP9 [PMID 11972053, 19341753, 32406909]; AS3MT [PMID 28537708, 32406909]; ATOX1 [PMID 14534351, 32278528]; ATP7A [PMID 11350187, 14534351, 14985339, 15467011, 15923132, 21336677 and 5 more]; ATP7B [PMID 14534351, 16549536, 24368744, 24522273, 32278528]; CLDN3 [PMID 14534351, 23053666]; CLDN4 [PMID 14534351, 23053666]; CTSL [PMID 23968587, 32406909]; FLOT1 [PMID 22669515, 25895662]; FLOT2 [PMID 22669515, 25895662]; GSTO1 [PMID 16930657, 32406909]; MTHFR [PMID 14534351, 24583748]; OGA; PNP [PMID 12928150, 19248796, 32406909]; SCO1 [PMID 14534351, 21563821]; SCO2 [PMID 14534351, 21563821, 23345593]; SELENBP1 [PMID 14534351, 23720494]; SLC31A1 [PMID 14534351, 25594011, 32278528]; SLC31A2 [PMID 14534351, 24522273]; SLCO1B1 [PMID 16479312, 32406909]; SMIM1 [PMID 14534351, 23720494].
PFN1 is affected by (-)-epigallocatechin 3-gallate [PMID 31195006]; 3-isobutyl-1-methyl-7H-xanthine [PMID 28628672]; 4,4'-sulfonyldiphenol [PMID 34186270]; 5-azacytidine [PMID 20823114]; CD437 [PMID 12958071]; Copper; FR900359 [PMID 37730182]; Selenium [PMID 19244175]; Vitamin E [PMID 19244175]; acetylsalicylic acid [PMID 15928584]; aflatoxin B1 [PMID 23630614, 27153756]; all-trans-retinoic acid [PMID 17051635, 17218384, 33167477]; aristolochic acid A [PMID 33212167]; arsenite(3-) [PMID 32406909]; artenimol; atrazine [PMID 22378314, 25275270]; beauvericin [PMID 29203277, 32407736]; benzatropine [PMID 34122009]; benzo[a]pyrene [PMID 20106945, 25628927]; bisphenol A [PMID 28628672, 30903817]; cadmium atom [PMID 33040242]; caffeine [PMID 35688186]; carmustine [PMID 15980968]; chloropicrin [PMID 26352163]; cobalt dichloride [PMID 19320972].
PFN1 is affected by cocaine [PMID 12629581]; copper(II) oxide [PMID 25470785]; dexamethasone [PMID 28628672]; diuron [PMID 35967413]; doxorubicin [PMID 29385562]; enniatin [PMID 32407736]; enzyme inhibitor [PMID 23301498]; graphite [PMID 22157353]; haloperidol [PMID 34122009]; hydralazine [PMID 17183730]; hydrogen peroxide [PMID 34581912]; indometacin [PMID 28628672]; ivermectin [PMID 32959892]; malathion [PMID 32069766]; methyl methanesulfonate [PMID 23649840]; ouabain [PMID 17268060, 18247327]; pirinixic acid [PMID 19710929]; quercetin [PMID 14750173]; retinoid [PMID 28886987]; ribonucleotide; rotenone [PMID 33512557]; silicon dioxide [PMID 25895662]; sodium arsenite [PMID 34032870]; tanespimycin [PMID 31370342]; thimerosal [PMID 27188386].
PFN1 is affected by titanium dioxide [PMID 21439344]; triphenyl phosphate [PMID 35776891]; triphenyltin analog [PMID 31634547]; valproic acid [PMID 17183730].
PFN1 is in a complex with G3BP1.